Caption: The occluded nucleotide conformation in the P-glycoprotein catalytic pathway. From Ref. . Each half-circle represents an NBD. The occluded nucleotide conformation occurs as a closed NBD dimer at step III, with the ATP that is tightly bound and committed to hydrolysis shown in boldface. Steps inhibited by mutations and covalent reagents or accelerated by drug are shown. NBD-Cl, 7-chloro-4-nitrobenzo-2-oxa-1,3-diazole; NEM, N-ethylmaleimide.
Paper: Two ATPases. Alan E. Senior. J Biol Chem. 2012 Aug 31;287(36):30049-30062. PMC3436262, F8
Pathway figure: The occluded nucleotide conformation in the P-glycoprotein catalytic pathway
